Vanillic Acid
Rattus norvegicus, Comparative Toxicogenomics Database, MeSH D014641

Interactions in context:
- Vanillic Acid inhibits the reaction [Isoproterenol results in increased expression of CASP3 mRNA] (PMID 25794854)
- Vanillic Acid inhibits the reaction [Isoproterenol results in increased expression of CASP8 mRNA] (PMID 25794854)
- Vanillic Acid inhibits the reaction [Isoproterenol results in increased expression of CASP9 mRNA] (PMID 25794854)
- Vanillic Acid inhibits the reaction [Isoproterenol results in increased expression of FAS mRNA] (PMID 25794854)

Effects on cell and tissue processes:
- Vanillic Acid inhibits the reaction [Isoproterenol results in increased cell death], in Myocytes, Cardiac (PMID 25794854)
- Vanillic Acid inhibits the reaction [Isoproterenol results in increased creatine kinase activity], in Serum (PMID 25794854)
- Vanillic Acid inhibits the reaction [Isoproterenol results in decreased glutathione biosynthetic process], in Plasma (PMID 25794854)
- Vanillic Acid inhibits the reaction [Isoproterenol results in increased lactate dehydrogenase activity], in Serum (PMID 25794854)
- Vanillic Acid inhibits the reaction [Isoproterenol results in decreased L-ascorbic acid biosynthetic process], in Plasma (PMID 25794854)
- Vanillic Acid inhibits the reaction [Isoproterenol results in increased lipid catabolic process], in Plasma (PMID 25794854)
- Vanillic Acid inhibits the reaction [Isoproterenol results in increased urate biosynthetic process], in Serum (PMID 25794854)
- Vanillic Acid inhibits the reaction [Isoproterenol results in decreased vitamin E biosynthetic process], in Plasma (PMID 25794854)
